# C1b-C2b:*-*:C1c+C1y-C1c+C2y; C1b-C2b:*-*:C1y+C8y-C2y+C8y; C1y-C2y:*-*:C1b+C5x+N1x-C2b+C5x+N1x; C1y-C2y:*-*:C1b+C5x+N1x-C2b+C5x+N1x
KEGG reaction class RC03128 (atom-type changes at the reaction centre, the different atoms and the matched atoms)

## Substrate-product pairs
* Cyclo(L-leucyl-L-phenylalanyl) / Albonoursin

## Reactions
* Cyclo(L-leucyl-L-phenylalanyl) + 2 Oxygen <=> Albonoursin + 2 Hydrogen peroxide (R10329)
